Reaction: 1,2-Diacyl-sn-glycerol(20:5(5Z,8Z,11Z,14Z,17Z)/18:3(9Z,12Z,15Z)) + CDP-ethanolamine = Phosphatidylethanolamine(20:5(5Z,8Z,11Z,14Z,17Z)/18:3(9Z,12Z,15Z)) + CMP
Not balanced or not checked.
Compounds:
- 1,2-Diacyl-sn-glycerol(20:5(5Z,8Z,11Z,14Z,17Z)/18:3(9Z,12Z,15Z)) (MNXM1091571; biggM:12dgr205n3183n3)
- CDP-ethanolamine (MNXM1103456; chebi:57876), C11H19N4O11P2, charge -1, SMILES NC1=NC(=O)N([C@@H]2O[C@H](COP(=O)([O-])OP(=O)([O-])OCC[NH3+])[C@@H](O)[C@H]2O)C=C1
- Phosphatidylethanolamine(20:5(5Z,8Z,11Z,14Z,17Z)/18:3(9Z,12Z,15Z)) (MNXM1093905; biggM:pe205n3183n3)
- CMP (MNXM1103302; chebi:60377), C9H12N3O8P, charge -2, SMILES NC1=NC(=O)N([C@@H]2O[C@H](COP(=O)([O-])[O-])[C@@H](O)[C@H]2O)C=C1

The same reaction in each source database:
- BiGG: CMP C9H12N3O8P + H+ + Phosphatidylethanolamine(20:5(5Z,8Z,11Z,14Z,17Z)/18:3(9Z,12Z,15Z)) = CDPethanolamine C11H19N4O11P2 + 1,2-Diacyl-sn-glycerol(20:5(5Z,8Z,11Z,14Z,17Z)/18:3(9Z,12Z,15Z))

Names: CDP-ethanolamine: diacylglycerol ethanolamine phosphotransferase (20:5(5Z,8Z,11Z,14Z,17Z)/18:3(9Z,12Z,15Z))

Source identifiers: BiGG ETHAPT_EPA_ALNA_c
MetaNetX MNXR156208
